ic_1306: Intracellular demand
Organism: Escherichia coli CFT073
7 reactions.

Boundary reactions, cytosol, leaves the system: P-Cresol; 5'-deoxyribose; Aminoacetaldehyde; S-Adenosyl-4-methylthio-2-oxobutanoate; (2R,4S)-2-methyl-2,3,3,4-tetrahydroxytetrahydrofuran; Oxamate.
Boundary reactions, periplasm, leaves the system: 2 3 2'3' Tetrakis beta hydroxymyristoyl D glucosaminyl 1 6 beta D glucosamine 1 4' bisphosphate.